Automatic matches of the figure's words to Homo sapiens gene names (unchecked): ATP8A2, APRT, MFAP1, CLTA, GUCY2D, PTPRC

Caption: Microbial synthesis of secondary bile acids from primary bile acids in the human distal gut. The oxidative and reductive arms of the pathway are enclosed within solid and dashed lines boxes, respectively. BaiB – bile acid CoA ligase; BaiA1/A2 - 3α-Hydroxysteroid Dehydrogenase; BaiCD - 3-oxo-Δ4-cholenoic acid oxidoreductase; BaiE - bile acid 7α dehydratase. Unidentified enzymes participating in the reductive arm are denoted by question mark.
Paper: Structural and Functional Characterization of BaiA, An Enzyme Involved in Secondary Bile Acid Synthesis in Human Gut Microbe. Shiva Bhowmik, et al. Proteins. ;82(2):216-229. PMC3992121, F1
Pathway figure: Microbial synthesis of secondary bile acids from primary bile acids in the human distal gut
